3-hydroxy-5-phosphooxypentane-2,4-dione thiolase
EC 2.3.1.245
Class: Transferases > Acyltransferases > Transferring groups other than aminoacyl groups
Systematic name: acetyl-CoA:glycerone phosphate C-acetyltransferase
Also called: lsrF (gene name); 3-hydroxy-5-phosphonooxypentane-2,4-dione thiolase

## Reaction
* glycerone phosphate + acetyl-CoA = 3-hydroxy-2,4-dioxopentyl phosphate + CoA

## Reactions in KEGG
* Glycerone phosphate + Acetyl-CoA <=> 3-Hydroxy-5-phosphooxypentane-2,4-dione + CoA (R11182)

## Substrates
* glycerone phosphate; acetyl-CoA

## Products
* 3-hydroxy-2,4-dioxopentyl phosphate; CoA

## Comment
* The enzyme participates in a degradation pathway of the bacterial quorum-sensing autoinducer molecule AI-2.

## Orthologs
* 3-hydroxy-5-phosphonooxypentane-2,4-dione thiolase (lsrF, K08321): E. coli lsrF

## History
* EC 2.3.1.245 created 2015, modified 2021

## References
* Diaz Z et al. The crystal structure of the Escherichia coli autoinducer-2 processing protein LsrF. PLoS One 4:e6820 (2009) PMID:19714241
* Marques JC et al. LsrF, a coenzyme A-dependent thiolase, catalyzes the terminal step in processing the quorum sensing signal autoinducer-2. Proc Natl Acad Sci U S A 111:14235-40 (2014) PMID:25225400
